L-ascorbate peroxidase (L-ascorbate peroxidase S, APXS, UniProt Q42592)

Organism: Arabidopsis thaliana
EC: 1.11.1.11

Reactions catalysed:
2 Ascorbic acid + Hydrogen peroxide => 2 monodehydroascorbate radical + 2 Water

Function:
L-ascorbate peroxidase S is an enzyme found in the mitochondria that catalyzes a reaction in ascorbate metabolism whereby L-ascorbate is converted into monodehydroascorbate radical. It plays a key role in hydrogen peroxide removal. In Arabidopsis thaliana, this enzyme is encoded by several differentially expressed genes.